TMIGD2 (Homo sapiens): relations recorded in Comparative Toxicogenomics Database

TMIGD2 is affected by benzo[e]pyrene [PMID 30157460]; caffeine [PMID 35688186]; cisplatin [PMID 27392435]; coumarin [PMID 35688186]; dimethyl sulfoxide [PMID 24834073]; disodium selenite [PMID 18175754]; methapyrilene [PMID 30157460]; niclosamide [PMID 36318118]; paracetamol [PMID 22230336].